MNXR199785: reaction in the MetaNetX namespace

Reaction: S-adenosyl-L-homocysteine (MNXM1102167) + a holo-PCPII domain within [AprJ NRPS] (MNXM1562717) + apratoxin intermediate-[PCP domain within AprK NRPS] (MNXM1562722) + 2 H(+) (MNXM1) = S-adenosyl-L-methionine (MNXM1363767) + apratoxin intermediate-[PCPII domain within AprJ NRPS] (MNXM1562725) + L-isoleucinyl-[PCP domain within AprK NRPS] (MNXM1562932)
Mass and charge balanced.
Compounds:
- S-adenosyl-L-homocysteine (MNXM1102167; chebi:57856), C14H20N6O5S, charge 0, SMILES NC1=NC=NC2=C1N=CN2[C@@H]1O[C@H](CSCC[C@H]([NH3+])C(=O)[O-])[C@@H](O)[C@H]1O
- a holo-PCPII domain within [AprJ NRPS] (MNXM1562717; metacycM:AprJ-PCP2-Domain), C14H25N3O8PS*2, charge -1, SMILES [*]N[C@@H](COP(=O)([O-])OCC(C)(C)[C@@H](O)C(=O)NCCC(=O)NCCS)C([*])=O
- apratoxin intermediate-[PCP domain within AprK NRPS] (MNXM1562722; metacycM:Apratoxin-Intermediate-PCP-AprK), C54H87N7O15PS2*2, charge -1, SMILES [*]N[C@@H](COP(=O)([O-])OCC(C)(C)[C@@H](O)C(=O)NCCC(=O)NCCSC(=O)[C@H]([C@@H](C)CC)N(C)C(=O)[C@H](C)N(C)C(=O)[C@H](CC1=CC=C(OC)C=C1)NC(=O)/C(C)=C/C1CSC([C@@H](C)[C@@H](O)C[C@H](C)C[C@H](O)C(C)(C)C)=N1)C([*])=O
- H(+) (MNXM1; mnx:PROTON), H, charge 1, SMILES [H+]
- S-adenosyl-L-methionine (MNXM1363767; chebi:59789), C15H23N6O5S, charge 1, SMILES C[S+](CC[C@H]([NH3+])C(=O)[O-])C[C@H]1O[C@@H](N2C=NC3=C2N=CN=C3N)[C@H](O)[C@@H]1O
- apratoxin intermediate-[PCPII domain within AprJ NRPS] (MNXM1562725; metacycM:Apratoxin-Intermediate-PCP2-AprJ), C47H74N6O14PS2*2, charge -1, SMILES [*]N[C@@H](COP(=O)([O-])OCC(C)(C)[C@@H](O)C(=O)NCCC(=O)NCCSC(=O)[C@H](C)N(C)C(=O)[C@H](CC1=CC=C(OC)C=C1)NC(=O)/C(C)=C/C1CSC([C@@H](C)[C@@H](O)C[C@H](C)C[C@H](O)C(C)(C)C)=N1)C([*])=O
- L-isoleucinyl-[PCP domain within AprK NRPS] (MNXM1562932; metacycM:Isoleucinyl-PCP-AprK), C20H37N4O9PS*2, charge 0, SMILES [*]N[C@@H](COP(=O)([O-])OCC(C)(C)[C@@H](O)C(=O)NCCC(=O)NCCSC(=O)[C@@H]([NH3+])[C@@H](C)CC)C([*])=O

The same reaction in each source database:
- MetaCyc RXN-23094: apratoxin intermediate-[PCPII domain within AprJ NRPS] + L-isoleucinyl-[PCP domain within AprK NRPS] + S-adenosyl-L-methionine => apratoxin intermediate-[PCP domain within AprK NRPS] + a holo-PCPII domain within [AprJ NRPS] + S-adenosyl-L-homocysteine + 2 H+
